Ubiquitin-dependent degradation of Cyclin D

Organism: Homo sapiens
Source: Reactome R-HSA-75815; GO: proteasome-mediated ubiquitin-dependent protein catabolic process (GO:0043161)

Cyclin D turnover is regulated by ubiquitination and proteasomal degradation which are positively regulated by cyclin D phosphorylation on threonine-286 (Diehl et al., 1997).
After the Cyclin D serves the role of mediating reactions by Cdk4 and Cdk6, it is shuttled to the cytoplasm and degraded in a ubiquitin-dependent manner. Whether Cdk4 and Cdk6 are truly redundant is a topic still under investigation, although both the kinases are required for normal cell cycle progression.
Destruction of the D type cyclins accompanies the end of the G1 phase, and the E type cyclins are involved in transition of the cell from G1 to S phase.
References, PMID: 9136925

Parent pathway: S Phase

Steps in order:

(1) Relocalization of nuclearly localized Cyclin D1 to the cytoplasm
Reaction: p-T286-CCND1 [nucleoplasm] => p-T286-CCND1 [cytosol]
In this reaction, 1 molecule of 'phospho(T286)-Cyclin D1' is translocated from nucleoplasm to cytosol.
This reaction takes place in the 'nuclear envelope' (Diehl et al. 1997).
Where:
  p-T286-CCND1: with O-phospho-L-threonine at 286
References, PMID: 9372967
Leads to: step 2

(2) Ubiquitination of Cyclin D1
Reaction: p-T286-CCND1 + 3 ubiquitin => multi-ubiquitinated phospho-(T286) Cyclin D1
Location: cytosol
Catalyst: Ubiquitin ligase, ubiquitin-protein transferase activity (EC 6.3.2.19)
Cyclin D is targeted for degradation by multi-ubiquitination.
Where:
  ubiquitin = any of RPS27A(1-76), UBA52(1-76), UBB(1-76), UBB(77-152), UBB(153-228), UBC(1-76), UBC(77-152), UBC(153-228), UBC(229-304), UBC(305-380), UBC(381-456), UBC(457-532), UBC(533-608), UBC(609-684)
  multi-ubiquitinated phospho-(T286) Cyclin D1 = complex of p-T286-CCND1, 3 ubiquitin
References, PMID: 9136925
Leads to: step 3

(3) Proteasome mediated degradation of Cyclin D1
Reaction: multi-ubiquitinated phospho-(T286) Cyclin D1 => 3 ubiquitin
Location: cytosol
Catalyst: 26S proteasome, endopeptidase activity
Phosphorylated Cyclin D1 is degraded during S phase by the 26S proteasome allowing for efficient DNA synthesis.
Where:
  26S proteasome = complex of 20S CP, 19S regulatory particle
  20S CP = complex of 2 20S CP inner ring, 2 20S CP outer ring
  20S CP inner ring = complex of PSMB3, PSMB7, PSMB5, PSMB6, PSMB4, PSMB2, PSMB1
  20S CP outer ring = complex of PSMA6, PSMA3, PSMA7, PSMA1, PSMA5, PSMA2, PSMA4
  19S regulatory particle = complex of 19S RP lid, 19S RP base
  19S RP lid = complex of PSMD8, LP2
  LP2 = complex of 19S RP Lid Module 1, 19S RP LP3
  19S RP Lid Module 1 = complex of PSMD11, RPN8:RPN5:RPN9:RPN11
  RPN8:RPN5:RPN9:RPN11 = complex of PSMD14, PSMD7, PSMD12, PSMD13
  19S RP LP3 = complex of PSMD6, PSMD3, SEM1
  19S RP base = complex of ADRM1, PSMD1, RPT5:RPT4, PSMC2:PSMC1:PSMD2, RPT3:RPT6
  RPT5:RPT4 = complex of PSMC6, PSMC3
  PSMC2:PSMC1:PSMD2 = complex of RPT1:RPT2, PSMD2
  RPT1:RPT2 = complex of PSMC1, PSMC2
  RPT3:RPT6 = complex of PSMC5, PSMC4
References, PMID: 15735756

(4) Phosphorylation of Cyclin D1 at T286 by glycogen synthase kinase-3 beta
Reaction: ATP + Cyclin D1:Cdk4 => ADP + phospho(T286)-Cyclin D1:Cdk4
Location: nucleoplasm
Catalyst: GSK3B, protein serine/threonine kinase activity (EC 2.7.11.-)
At the beginning of this reaction, 1 molecule of 'Cyclin D1:Cdk4', and 1 molecule of 'ATP' are present. At the end of this reaction, 1 molecule of 'phospho(T286)-Cyclin D1:Cdk4', and 1 molecule of 'ADP' are present.
This reaction takes place in the 'nucleus' and is mediated by the 'kinase activity' of 'glycogen synthase kinase-3 beta'.
Where:
  Cyclin D1:Cdk4 = complex of Cdk4, CCND1
  phospho(T286)-Cyclin D1:Cdk4 = complex of p-T286-CCND1, Cdk4
References, PMID: 16732330
Leads to: step 5

(5) Relocalization of nuclearly localized phospho-(T286):cyclin D1:Cdk4 to cytoplasm
Reaction: phospho(T286)-Cyclin D1:Cdk4 [nucleoplasm] => phospho(T286)-Cyclin D1:Cdk4 [cytosol]
In this reaction, 1 molecule of 'phospho(T286)-Cyclin D1:Cdk4' is translocated from nucleoplasm to cytosol.
This reaction takes place in the 'nuclear envelope' (Dhiel et al.1994).
References, PMID: 9372967

Genes (39): ADRM1, CCND1, CDK4, GSK3B, PSMA1, PSMA2, PSMA3, PSMA4, PSMA5, PSMA6, PSMA7, PSMB1, PSMB2, PSMB3, PSMB4, PSMB5, PSMB6, PSMB7, PSMC1, PSMC2, PSMC3, PSMC4, PSMC5, PSMC6, PSMD1, PSMD11, PSMD12, PSMD13, PSMD14, PSMD2, PSMD3, PSMD6, PSMD7, PSMD8, RPS27A, SEM1, UBA52, UBB, UBC